Automatic matches of the figure's words to Homo sapiens gene names (unchecked): CTNNB1, NCOR1, MEN1

Caption: Summary of relationship between B-catenin, MEN1, and NCOR1 mutations and the Wnt signaling pathway that upregulates aerobic glycosylation.
Paper: A gene signature associated with upregulation of the Wnt/B-catenin signaling pathway predicts tumor response to trans-arterial embolization. Etay Ziv, et al. J Vasc Interv Radiol. ;28(3):349-355.e1. PMC5325772, F4
Pathway figure: Summary of relationship between B-catenin, MEN1, and NCOR1 mutations and the Wnt signaling pathway that upregulates aerobic glycosylation
